# PdxW regulon

Organism: Vibrio angustum S14
Source: RegPrecise 3
Regulator type: Transcription factor
Size: 1 genes in 1 operons
Method: comparative genomics reconstruction; positions are relative to the first gene's start codon

Regulated operons:
Operon pdxO
  Site: AACTGGATCCAT-(11)-AACTGGCTCTTA-(3)-ACAGTACCAAAG at -107 (score 14.1)
  pdxO (VAS14_14934): Pyridoxamine 5'-phosphate oxidase-related, FMN-binding

Biological process: Pyridoxine/pyridoxal homeostasis
Effector: Pyridoxal-5-phosphate
Regulator family: GntR/MocR
Regulator locus tag: VAS14_14939
Regulog: PdxW - Vibrionales
